Methane metabolism (part 1 of 2)
KEGG reference pathway map00680
Class: Metabolism > Energy metabolism

Methane is metabolized principally by methanotrophs and methanogens in the global carbon cycle. Methanotrophs consume methane as the only source of carbon, while methanogens produce methane as a metabolic byproduct. Methylotrophs, which are microorganisms that can obtain energy for growth by oxidizing one-carbon compounds, such as methanol and methane, are situated between methanotrophs and methanogens. Methanogens can obtain energy for growth by converting a limited number of substrates to methane under anaerobic conditions. Three types of methanogenic pathways are known: CO2 to methane, methanol to methane, and acetate to methane. Methanogens use 2-mercaptoethanesulfonate (CoM; coenzyme M) as the terminal methyl carrier in methanogenesis and have four enzymes for CoM biosynthesis. Coenzyme B-Coenzyme M heterodisulfide reductase (Hdr), requiring for the final reaction steps of methanogenic pathway, is divided into two types: cytoplasmic HdrABC in most methanogens and membrane-bound HdrED in Methanosarcina species. In methanotrophs and methyltrophs methane is oxidized to form formaldehyde, which is at the diverging point for further oxidation to CO2 for energy source and assimilation for biosynthesis. There are three pathways that convert formaldehyde to C2 or C3 compounds: serine pathway, ribulose monophosphate pathway, and xylulose monophosphate pathway. The first two pathways are found in prokaryotes and the third is found in yeast. As a special case of methylotrophs, various amines can be used as carbon sources in trimethylamine metabolism.

Formaldehyde assimilation, serine pathway (module M00346)
1. Glycine => L-Serine. Reaction R00945: 5,10-Methylenetetrahydrofolate + Glycine + H2O <=> Tetrahydrofolate + L-Serine [EC 2.1.2.1]. Catalysed by glycine hydroxymethyltransferase (glyA, SHMT, K00600). Genes: human SHMT1, SHMT2; budding yeast SHM1, SHM2; Arabidopsis SHM6, SHM7, EDA36, SHM4, SHM3, SHM1, SHM2; E. coli glyA.
2. L-Serine => Hydroxypyruvate. Reaction R00588: L-Serine + Glyoxylate <=> Hydroxypyruvate + Glycine [EC 2.6.1.45]. Catalysed by alanine-glyoxylate transaminase / serine-glyoxylate transaminase / serine-pyruvate transaminase (AGXT, K00830). Genes: human AGXT; budding yeast AGX1; Arabidopsis AGT.
3. Hydroxypyruvate => D-Glycerate. Reaction R01388: D-Glycerate + NAD+ <=> Hydroxypyruvate + NADH + H+ [EC 1.1.1.26, 1.1.1.29, 1.1.1.81]. Catalysed by glycerate dehydrogenase (hprA, K00018).
4. D-Glycerate => 2-Phospho-D-glycerate. Reaction R08572: D-Glycerate + ATP <=> 2-Phospho-D-glycerate + ADP [EC 2.7.1.165]. Catalysed by glycerate 2-kinase (gck, gckA, K11529). Genes: human GLYCTK.
5. 2-Phospho-D-glycerate <=> Phosphoenolpyruvate. Reaction R00658: 2-Phospho-D-glycerate <=> Phosphoenolpyruvate + H2O [EC 4.2.1.11]. Catalysed by enolase 1/2/3 (ENO1_2_3, eno, K01689). Genes: human ENO1, ENO2, ENO3; budding yeast ENO1, ENO2, ERR3, ERR1, ERR2; Arabidopsis ENO1, ENOC, LOS2; E. coli eno.
6. Phosphoenolpyruvate => Oxaloacetate. Reaction R00345: Orthophosphate + Oxaloacetate <=> H2O + Phosphoenolpyruvate + CO2 [EC 4.1.1.31]. Catalysed by phosphoenolpyruvate carboxylase (ppc, K01595). Genes: Arabidopsis PPC1, PPC4, PPC2, PPC3; E. coli ppc.
7. Oxaloacetate => (S)-Malate. Reaction R00342: (S)-Malate + NAD+ <=> Oxaloacetate + NADH + H+ [EC 1.1.1.299, 1.1.1.37]. Catalysed by malate dehydrogenase (mdh, K00024). Genes: E. coli mdh.
8. (S)-Malate => L-Malyl-CoA. Reaction R01256: ATP + (S)-Malate + CoA <=> ADP + Orthophosphate + L-Malyl-CoA [EC 6.2.1.9]. Catalysed by malate-CoA ligase subunit alpha (mtkB, K08692); malate-CoA ligase subunit beta (mtkA, K14067).
9. L-Malyl-CoA => Glyoxylate. Reaction R00473: L-Malyl-CoA <=> Acetyl-CoA + Glyoxylate [EC 4.1.3.24]. Catalysed by malyl-CoA/(S)-citramalyl-CoA lyase (mcl, K08691).
10. Glyoxylate => Glycine. Reaction R00588 (AGXT), as in step 2 of module M00346.

Methanogenesis, CO2 => methane (module M00567)
1. CO2 => Formylmethanofuran. Reaction R03015: Formylmethanofuran + 2 Oxidized ferredoxin + H2O <=> Methanofuran + 2 Reduced ferredoxin + CO2 + 2 H+ [EC 1.2.7.12]. Catalysed by formylmethanofuran dehydrogenase subunit A (fwdA, fmdA, K00200); formylmethanofuran dehydrogenase subunit B (fwdB, fmdB, K00201); formylmethanofuran dehydrogenase subunit C (fwdC, fmdC, K00202); formylmethanofuran dehydrogenase subunit D (fwdD, fmdD, K00203); 4Fe-4S ferredoxin (fwdH, K00204); 4Fe-4S ferredoxin (fwdF, fmdF, K00205); 4Fe-4S ferredoxin (fwdG, K11260); formylmethanofuran dehydrogenase subunit E (fwdE, fmdE, K11261).
2. Formylmethanofuran => 5-Formyl-5,6,7,8-tetrahydromethanopterin. Reaction R03390: Formylmethanofuran + 5,6,7,8-Tetrahydromethanopterin <=> Methanofuran + 5-Formyl-5,6,7,8-tetrahydromethanopterin [EC 2.3.1.101]. Catalysed by formylmethanofuran--tetrahydromethanopterin N-formyltransferase (ftr, K00672).
3. 5-Formyl-5,6,7,8-tetrahydromethanopterin <=> 5,10-Methenyltetrahydromethanopterin. Reaction R03464: 5,10-Methenyltetrahydromethanopterin + H2O <=> 5-Formyl-5,6,7,8-tetrahydromethanopterin + H+ [EC 3.5.4.27]. Catalysed by methenyltetrahydromethanopterin cyclohydrolase (mch, K01499).
4. 5,10-Methenyltetrahydromethanopterin => 5,10-Methylenetetrahydromethanopterin. Reaction R04456: 5,10-Methylenetetrahydromethanopterin + Coenzyme F420 + H+ <=> 5,10-Methenyltetrahydromethanopterin + Reduced coenzyme F420 [EC 1.5.98.1]. Catalysed by methylenetetrahydromethanopterin dehydrogenase (mtd, K00319). Alternatively: Reaction R04455: 5,10-Methenyltetrahydromethanopterin + Hydrogen <=> 5,10-Methylenetetrahydromethanopterin + H+ [EC 1.12.98.2]. Catalysed by 5,10-methenyltetrahydromethanopterin hydrogenase (hmd, K13942).
5. 5,10-Methylenetetrahydromethanopterin => 5-Methyl-5,6,7,8-tetrahydromethanopterin. Reaction R04464: 5,10-Methylenetetrahydromethanopterin + Reduced coenzyme F420 <=> 5-Methyl-5,6,7,8-tetrahydromethanopterin + Coenzyme F420 [EC 1.5.98.2]. Catalysed by 5,10-methylenetetrahydromethanopterin reductase (mer, K00320).
6. 5-Methyl-5,6,7,8-tetrahydromethanopterin + Coenzyme M <=> 2-(Methylthio)ethanesulfonate. Reaction R04347: 5-Methyl-5,6,7,8-tetrahydromethanopterin + Coenzyme M + 2 Sodium cation(side 1) <=> 5,6,7,8-Tetrahydromethanopterin + 2-(Methylthio)ethanesulfonate + 2 Sodium cation(side 2) [EC 7.2.1.4]. Catalysed by tetrahydromethanopterin S-methyltransferase subunit A (mtrA, K00577); tetrahydromethanopterin S-methyltransferase subunit B (mtrB, K00578); tetrahydromethanopterin S-methyltransferase subunit C (mtrC, K00579); tetrahydromethanopterin S-methyltransferase subunit D (mtrD, K00580); tetrahydromethanopterin S-methyltransferase subunit E (mtrE, K00581); tetrahydromethanopterin S-methyltransferase subunit F (mtrF, K00582); tetrahydromethanopterin S-methyltransferase subunit G (mtrG, K00583); tetrahydromethanopterin S-methyltransferase subunit H (mtrH, K00584).
7. 2-(Methylthio)ethanesulfonate + Coenzyme B => Methane + Coenzyme M 7-mercaptoheptanoylthreonine-phosphate heterodisulfide. Reaction R04541: Coenzyme B + 2-(Methylthio)ethanesulfonate <=> Coenzyme M 7-mercaptoheptanoylthreonine-phosphate heterodisulfide + Methane [EC 2.8.4.1]. Catalysed by methyl-coenzyme M reductase alpha subunit (mcrA, K00399); methyl-coenzyme M reductase beta subunit (mcrB, K00401); methyl-coenzyme M reductase gamma subunit (mcrG, K00402).
8. Coenzyme M 7-mercaptoheptanoylthreonine-phosphate heterodisulfide => Coenzyme B + Coenzyme M. Reaction R11931: Coenzyme B + Coenzyme M + 2 Oxidized ferredoxin <=> Coenzyme M 7-mercaptoheptanoylthreonine-phosphate heterodisulfide + 2 Reduced ferredoxin + 2 H+ [EC 1.8.7.3]. Catalysed by heterodisulfide reductase subunit A2 (hdrA2, K03388); heterodisulfide reductase subunit B2 (hdrB2, K03389); heterodisulfide reductase subunit C2 (hdrC2, K03390); heterodisulfide reductase subunit A1 (hdrA1, K22480); heterodisulfide reductase subunit B1 (hdrB1, K22481); heterodisulfide reductase subunit C1 (hdrC1, K22482). Alternatively: Reaction R04540: Coenzyme M 7-mercaptoheptanoylthreonine-phosphate heterodisulfide + Dihydromethanophenazine <=> Coenzyme B + Coenzyme M + Methanophenazine [EC 1.8.98.1]. Catalysed by heterodisulfide reductase subunit D (hdrD, K08264); heterodisulfide reductase subunit E (hdrE, K08265). Alternatively: Reaction R11928: Coenzyme B + Coenzyme M + 2 Coenzyme F420 + 2 Reduced ferredoxin + 2 H+ <=> Coenzyme M 7-mercaptoheptanoylthreonine-phosphate heterodisulfide + 2 Reduced coenzyme F420 + 2 Oxidized ferredoxin [EC 1.8.98.4]. Catalysed by heterodisulfide reductase subunit A2 (hdrA2, K03388); heterodisulfide reductase subunit B2 (hdrB2, K03389); heterodisulfide reductase subunit C2 (hdrC2, K03390). Alternatively: Reaction R11943: Coenzyme B + Coenzyme M + 2 Reduced ferredoxin + 2 H+ <=> Coenzyme M 7-mercaptoheptanoylthreonine-phosphate heterodisulfide + 2 Oxidized ferredoxin + 2 Hydrogen [EC 1.8.98.5]. Catalysed by heterodisulfide reductase subunit A2 (hdrA2, K03388); heterodisulfide reductase subunit B2 (hdrB2, K03389); heterodisulfide reductase subunit C2 (hdrC2, K03390); F420-non-reducing hydrogenase large subunit (mvhA, vhuA, K14126); F420-non-reducing hydrogenase iron-sulfur subunit (mvhD, vhuD, K14127); F420-non-reducing hydrogenase small subunit (mvhG, vhuG, K14128). Alternatively: Reaction R11944: Coenzyme B + Coenzyme M + 2 Reduced ferredoxin + 2 CO2 + 2 H+ <=> Coenzyme M 7-mercaptoheptanoylthreonine-phosphate heterodisulfide + 2 Oxidized ferredoxin + 2 Formate [EC 1.8.98.6]. Catalysed by formate dehydrogenase (coenzyme F420) beta subunit (fdhB, K00125); heterodisulfide reductase subunit A2 (hdrA2, K03388); heterodisulfide reductase subunit B2 (hdrB2, K03389); heterodisulfide reductase subunit C2 (hdrC2, K03390); F420-non-reducing hydrogenase iron-sulfur subunit (mvhD, vhuD, K14127); formate dehydrogenase (coenzyme F420) alpha subunit (fdhA, K22516).

Methanogenesis, acetate => methane (module M00357)
1. Acetate <=> Acetyl phosphate. Reaction R00315: ATP + Acetate <=> ADP + Acetyl phosphate [EC 2.7.2.1, 2.7.2.15]. Catalysed by acetate kinase (ackA, K00925). Genes: E. coli ackA.
2. Acetyl phosphate <=> Acetyl-CoA. Reaction R00230: Acetyl-CoA + Orthophosphate <=> CoA + Acetyl phosphate [EC 2.3.1.8]. Catalysed by phosphate acetyltransferase (pta, K00625); phosphate acetyltransferase (pta, K13788). Genes: E. coli pta.
* Alternative to steps 1-2: Acetate <=> Acetyl-CoA. Reaction R00235: ATP + Acetate + CoA <=> AMP + Diphosphate + Acetyl-CoA [EC 6.2.1.1]. Catalysed by acetyl-CoA synthetase (ACSS1_2, acs, K01895). Genes: human ACSS2, ACSS1; budding yeast ACS1, ACS2; Arabidopsis ACS; E. coli acs.
3. Acetyl-CoA => 5-Methyl-5,6,7,8-tetrahydromethanopterin. Reaction R09096: Acetyl-CoA + 5,6,7,8-Tetrahydromethanopterin <=> CoA + 5-Methyl-5,6,7,8-tetrahydromethanopterin + CO. Catalysed by acetyl-CoA decarbonylase/synthase, CODH/ACS complex subunit beta (cdhC, K00193); acetyl-CoA decarbonylase/synthase, CODH/ACS complex subunit delta (cdhD, acsD, K00194); acetyl-CoA decarbonylase/synthase, CODH/ACS complex subunit gamma (cdhE, acsC, K00197).
4. 5-Methyl-5,6,7,8-tetrahydromethanopterin + Coenzyme M <=> 2-(Methylthio)ethanesulfonate. Reaction R04347 (mtrA, mtrB, mtrC, mtrD, mtrE, mtrF, mtrG, mtrH), as in step 6 of module M00567.
5. 2-(Methylthio)ethanesulfonate + Coenzyme B => Methane + Coenzyme M 7-mercaptoheptanoylthreonine-phosphate heterodisulfide. Reaction R04541 (mcrA, mcrB, mcrG), as in step 7 of module M00567.
6. Coenzyme M 7-mercaptoheptanoylthreonine-phosphate heterodisulfide => Coenzyme B + Coenzyme M. Reaction R11931 (hdrA2, hdrB2, hdrC2, hdrA1, hdrB1, hdrC1), as in step 8 of module M00567. Alternatively: Reaction R04540 (hdrD, hdrE), as in step 8 of module M00567. Alternatively: Reaction R11928 (hdrA2, hdrB2, hdrC2), as in step 8 of module M00567. Alternatively: Reaction R11943 (hdrA2, hdrB2, hdrC2, mvhA, mvhD, mvhG), as in step 8 of module M00567. Alternatively: Reaction R11944 (fdhB, hdrA2, hdrB2, hdrC2, mvhD, fdhA), as in step 8 of module M00567.

F420 biosynthesis, archaea (module M00378)
1. 5-Amino-6-(1-D-ribitylamino)uracil => 5-Amino-5-(4-hydroxybenzyl)-6-(D-ribitylimino)-5,6-dihydrouracil. Reaction R12161: 5-Amino-6-(1-D-ribitylamino)uracil + L-Tyrosine + S-Adenosyl-L-methionine <=> 5-Amino-5-(4-hydroxybenzyl)-6-(D-ribitylimino)-5,6-dihydrouracil + Iminoglycine + L-Methionine + 5'-Deoxyadenosine [EC 2.5.1.147]. Catalysed by FO synthase (fbiC, K11779); 5-amino-6-(D-ribitylamino)uracil---L-tyrosine 4-hydroxyphenyl transferase (cofH, K11781).
2. 5-Amino-5-(4-hydroxybenzyl)-6-(D-ribitylimino)-5,6-dihydrouracil => 7,8-Didemethyl-8-hydroxy-5-deazariboflavin. Reaction R12162: 5-Amino-5-(4-hydroxybenzyl)-6-(D-ribitylimino)-5,6-dihydrouracil + S-Adenosyl-L-methionine <=> 7,8-Didemethyl-8-hydroxy-5-deazariboflavin + Ammonia + L-Methionine + 5'-Deoxyadenosine [EC 4.3.1.32]. Catalysed by FO synthase (fbiC, K11779); 7,8-didemethyl-8-hydroxy-5-deazariboflavin synthase (cofG, K11780).
3. New starting compound: (2S)-2-Phospholactate => (2S)-Lactyl-2-diphospho-5'-guanosine. Reaction R09397: (2S)-2-Phospholactate + GTP <=> (2S)-Lactyl-2-diphospho-5'-guanosine + Diphosphate [EC 2.7.7.68]. Catalysed by 2-phospho-L-lactate/phosphoenolpyruvate guanylyltransferase (cofC, fbiD, K14941).
4. (2S)-Lactyl-2-diphospho-5'-guanosine + 7,8-Didemethyl-8-hydroxy-5-deazariboflavin => Coenzyme F420-0. Reaction R09398: 7,8-Didemethyl-8-hydroxy-5-deazariboflavin + (2S)-Lactyl-2-diphospho-5'-guanosine <=> Coenzyme F420-0 + GMP [EC 2.7.8.28]. Catalysed by LPPG:FO 2-phospho-L-lactate transferase (cofD, K11212).
5. Coenzyme F420-0 => Coenzyme F420-1. Reaction R09399: Coenzyme F420-0 + GTP + L-Glutamate <=> Coenzyme F420-1 + GDP + Orthophosphate [EC 6.3.2.31]. Catalysed by coenzyme F420-0:L-glutamate ligase / coenzyme F420-1:gamma-L-glutamate ligase (cofE, K12234); dehydro coenzyme F420 reductase / coenzyme F420-0:L-glutamate ligase / coenzyme F420-1:gamma-L-glutamate ligase (fbiB, K24998).
6. Coenzyme F420-1 => Coenzyme F420. Reaction R09400: Coenzyme F420-1 + GTP + L-Glutamate <=> Coenzyme F420 + GDP + Orthophosphate [EC 6.3.2.34]. Catalysed by coenzyme F420-0:L-glutamate ligase / coenzyme F420-1:gamma-L-glutamate ligase (cofE, K12234); dehydro coenzyme F420 reductase / coenzyme F420-0:L-glutamate ligase / coenzyme F420-1:gamma-L-glutamate ligase (fbiB, K24998).

Methanofuran biosynthesis (module M00935)
1. D-Glyceraldehyde 3-phosphate => (5-Formylfuran-3-yl)methyl phosphate. Reaction R10935: (5-Formylfuran-3-yl)methyl phosphate + Orthophosphate + 2 H2O <=> 2 D-Glyceraldehyde 3-phosphate [EC 4.2.3.153]. Catalysed by (5-formylfuran-3-yl)methyl phosphate synthase (mfnB, K09733).
2. (5-Formylfuran-3-yl)methyl phosphate => [5-(Aminomethyl)furan-3-yl]methyl phosphate. Reaction R11038: (5-Formylfuran-3-yl)methyl phosphate + L-Alanine <=> [5-(Aminomethyl)furan-3-yl]methyl phosphate + Pyruvate [EC 2.6.1.108]. Catalysed by (5-formylfuran-3-yl)methyl phosphate transaminase (mfnC, K19793).
3. [5-(Aminomethyl)furan-3-yl]methyl phosphate => [5-(Aminomethyl)furan-3-yl]methyl diphosphate. Reaction R11039: [5-(Aminomethyl)furan-3-yl]methyl phosphate + ATP <=> [5-(Aminomethyl)furan-3-yl]methyl diphosphate + ADP [EC 2.7.4.31]. Catalysed by 5-(aminomethyl)-3-furanmethanol phosphate kinase (mfnE, K07144).
4. New starting compound: L-Tyrosine => Tyramine. Reaction R00736: L-Tyrosine <=> Tyramine + CO2 [EC 4.1.1.25, 4.1.1.28]. Catalysed by tyrosine decarboxylase / aspartate 1-decarboxylase (mfnA, adc, K18933).
5. Tyramine => gamma-Glutamyltyramine. Reaction R10902: ATP + Tyramine + L-Glutamate <=> ADP + Orthophosphate + gamma-Glutamyltyramine [EC 6.3.4.24]. Catalysed by tyramine---L-glutamate ligase (mfnD, K06914).
6. [5-(Aminomethyl)furan-3-yl]methyl diphosphate + gamma-Glutamyltyramine => (4-{4-[2-(gamma-L-Glutamylamino)ethyl]phenoxymethyl}furan-2-yl)methanamine. Reaction R11040: [5-(Aminomethyl)furan-3-yl]methyl diphosphate + gamma-Glutamyltyramine <=> (4-{4-[2-(gamma-L-Glutamylamino)ethyl]phenoxymethyl}furan-2-yl)methanamine + Diphosphate [EC 2.5.1.131]. Catalysed by (4-(4-[2-(gamma-L-glutamylamino)ethyl]phenoxymethyl)furan-2-yl)methanamine synthase (mfnF, K07072).

Coenzyme M biosynthesis (module M00358)
1. Phosphoenolpyruvate => (2R)-O-Phospho-3-sulfolactate. Reaction R07476: (2R)-O-Phospho-3-sulfolactate <=> Sulfite + Phosphoenolpyruvate [EC 4.4.1.19]. Catalysed by phosphosulfolactate synthase (comA, K08097).
2. (2R)-O-Phospho-3-sulfolactate => (2R)-3-Sulfolactate. Reaction R05789: (2R)-O-Phospho-3-sulfolactate + H2O <=> (2R)-3-Sulfolactate + Orthophosphate [EC 3.1.3.71]. Catalysed by 2-phosphosulfolactate phosphatase (comB, K05979).
3. (2R)-3-Sulfolactate => 3-Sulfopyruvate. Reaction R07136: (2R)-3-Sulfolactate + NAD+ <=> 3-Sulfopyruvate + NADH + H+ [EC 1.1.1.337, 1.1.1.37]. Catalysed by malate dehydrogenase (mdh, K00024); L-2-hydroxycarboxylate dehydrogenase (NAD+) (comC, K05884). Genes: E. coli mdh.
4. 3-Sulfopyruvate => Sulfoacetaldehyde. Reaction R05774: 3-Sulfopyruvate <=> Sulfoacetaldehyde + CO2 [EC 4.1.1.79]. Catalysed by sulfopyruvate decarboxylase subunit alpha (comD, K06034); sulfopyruvate decarboxylase subunit beta (comE, K13039); sulfopyruvate decarboxylase (comDE, K24393).
5. Sulfoacetaldehyde => Coenzyme M. Reaction R09153: [Protein]-S-sulfanyl-L-cysteine + Sulfoacetaldehyde + 4 Reduced ferredoxin + 4 H+ <=> [Protein]-L-cysteine + Coenzyme M + 4 Oxidized ferredoxin [EC 2.8.1.17]. Catalysed by sulfoacetaldehyde sulfurtransferase (comF, K28715).

Methanogenesis, methylamine/dimethylamine/trimethylamine => methane (module M00563)
1. Methylamine => 2-(Methylthio)ethanesulfonate. Reaction R09998: Methylamine + Coenzyme M <=> Ammonia + 2-(Methylthio)ethanesulfonate [EC 2.1.1.247, 2.1.1.248]. Catalysed by [methyl-Co(III) methylamine-specific corrinoid protein]:coenzyme M methyltransferase (mtbA, K14082); methylamine---corrinoid protein Co-methyltransferase (mtmB, K16176); monomethylamine corrinoid protein (mtmC, K16177).
2. New starting compound: Dimethylamine => 2-(Methylthio)ethanesulfonate. Reaction R09999: Dimethylamine + Coenzyme M <=> 2-(Methylthio)ethanesulfonate + Methylamine [EC 2.1.1.247, 2.1.1.249]. Catalysed by [methyl-Co(III) methylamine-specific corrinoid protein]:coenzyme M methyltransferase (mtbA, K14082); dimethylamine---corrinoid protein Co-methyltransferase (mtbB, K16178); dimethylamine corrinoid protein (mtbC, K16179).
3. New starting compound: Trimethylamine => 2-(Methylthio)ethanesulfonate. Reaction R09124: Trimethylamine + Coenzyme M <=> 2-(Methylthio)ethanesulfonate + Dimethylamine [EC 2.1.1.247, 2.1.1.250]. Catalysed by [methyl-Co(III) methylamine-specific corrinoid protein]:coenzyme M methyltransferase (mtbA, K14082); trimethylamine---corrinoid protein Co-methyltransferase (mttB, K14083); trimethylamine corrinoid protein (mttC, K14084).
4. 2-(Methylthio)ethanesulfonate + Coenzyme B => Methane + Coenzyme M 7-mercaptoheptanoylthreonine-phosphate heterodisulfide. Reaction R04541 (mcrA, mcrB, mcrG), as in step 7 of module M00567.
5. Coenzyme M 7-mercaptoheptanoylthreonine-phosphate heterodisulfide => Coenzyme B. Reaction R11931 (hdrA2, hdrB2, hdrC2, hdrA1, hdrB1, hdrC1), as in step 8 of module M00567. Alternatively: Reaction R04540 (hdrD, hdrE), as in step 8 of module M00567. Alternatively: Reaction R11928 (hdrA2, hdrB2, hdrC2), as in step 8 of module M00567. Alternatively: Reaction R11943 (hdrA2, hdrB2, hdrC2, mvhA, mvhD, mvhG), as in step 8 of module M00567. Alternatively: Reaction R11944 (fdhB, hdrA2, hdrB2, hdrC2, mvhD, fdhA), as in step 8 of module M00567.

Formaldehyde assimilation, xylulose monophosphate pathway (module M00344)
1. Formaldehyde => Glycerone. Reaction R01440: D-Xylulose 5-phosphate + Formaldehyde <=> D-Glyceraldehyde 3-phosphate + Glycerone [EC 2.2.1.3]. Catalysed by dihydroxyacetone synthase (DAS, K17100).
2. Glycerone => Glycerone phosphate. Reaction R01011: ATP + Glycerone <=> ADP + Glycerone phosphate [EC 2.7.1.29]. Catalysed by triose/dihydroxyacetone kinase / FAD-AMP lyase (cyclizing) (DAK, TKFC, K00863). Genes: human TKFC; budding yeast DAK2, DAK1; Arabidopsis AT1G48430.
3. Glycerone phosphate <=> D-Fructose 1,6-bisphosphate. Reaction R01068: D-Fructose 1,6-bisphosphate <=> Glycerone phosphate + D-Glyceraldehyde 3-phosphate [EC 4.1.2.13]. Catalysed by fructose 1,6-bisphosphate aldolase/phosphatase (fbp, K01622); fructose-bisphosphate aldolase, class I (ALDO, K01623); fructose-bisphosphate aldolase, class II (FBA, fbaA, K01624); fructose-bisphosphate aldolase, class I (fbaB, K11645); fructose-bisphosphate aldolase / 6-deoxy-5-ketofructose 1-phosphate synthase (K16305); fructose-bisphosphate aldolase / 2-amino-3,7-dideoxy-D-threo-hept-6-ulosonate synthase (K16306). Genes: human ALDOA, ALDOB, ALDOC; budding yeast FBA1; Arabidopsis PDE345, FBA1, FBA6, FBA8, FBA7, FBA5, FBA2, FBA4; E. coli fbaA, fbaB.
4. D-Fructose 1,6-bisphosphate => D-Fructose 6-phosphate. Reaction R00762: D-Fructose 1,6-bisphosphate + H2O <=> D-Fructose 6-phosphate + Orthophosphate [EC 3.1.3.11]. Catalysed by fructose-1,6-bisphosphatase I / sedoheptulose-1,7-bisphosphatase (fbp-SEBP, K01086); fructose 1,6-bisphosphate aldolase/phosphatase (fbp, K01622); fructose-1,6-bisphosphatase II (glpX, K02446); fructose-1,6-bisphosphatase I (FBP, fbp, K03841); fructose-1,6-bisphosphatase III (fbp3, K04041); fructose-1,6-bisphosphatase II / sedoheptulose-1,7-bisphosphatase (glpX-SEBP, K11532). Genes: human FBP1, FBP2; budding yeast FBP1; Arabidopsis FBP, HCEF1, AT5G64380; E. coli yggF, glpX, fbp.

Formaldehyde assimilation, ribulose monophosphate pathway (module M00345)
1. Reaction R05338: D-Ribulose 5-phosphate + Formaldehyde <=> D-arabino-Hex-3-ulose 6-phosphate [EC 4.1.2.43]. Catalysed by 3-hexulose-6-phosphate synthase (hxlA, K08093); bifunctional enzyme Fae/Hps (fae-hps, K13812); 3-hexulose-6-phosphate synthase / 6-phospho-3-hexuloisomerase (hps-phi, K13831).
